Possible Homo sapiens genes, matched automatically to the figure's text: GABRA6, ARC, GABRE, GABRA1, GABRA2, GABRA3, GABRA5, CFL2, CFL1, GABRB1, GABRA4, GABRB3, GABRD, GABRG1, GABRB2, GABRG2, GABRR3, GABRP, GABRR1, GABRR2, GABRQ, RAC2, DSTN, RHOG, RAC1, GABRG3, RAC3, NTRK2

Caption: A synaptic model proposed for extinction of memory. Extinction training activates Rac1 in a BDNF-dependent manner in the vmPFC. Active Rac1 induces synaptic actin polymerization via activating Pak1-cofilin signal pathway. Meanwhile, extinction training also results in Arc mRNA transcription. Arc mRNA is then translocated at dendritic spines through actin polymerization-dependent machinery. Within the dendritic spines, Arc proteins are rapidly translated and then form a complex with dynamin (Dyn) to facilitate GABAAR endocytosis, thereby leading to LTP induction and CPA extinction.
Paper: The Small GTPase Rac1 Contributes to Extinction of Aversive Memories of Drug Withdrawal by Facilitating GABAA Receptor Endocytosis in the vmPFC. Weisheng Wang, et al. J Neurosci. 2017 Jul 26;37(30):7096-7110. PMC6705728, Figure 7
Pathway figure: Synaptic model proposed for extinction of memory
